# latent transforming growth factor beta binding protein 2/3/4
KEGG ortholog K08023
Symbol: LTBP2_3_4

Diseases:
Cutis laxa (H00557)
Tooth agenesis (H00625)
Weill-Marchesani syndrome (H00673)
Geleophysic dysplasia (H00900)
Cutis laxa with severe pulmonary, gastrointestinal, and urinary abnormalities (H00904)
Primary congenital glaucoma (H01203)
Microspherophakia and/or megalocornea, with ectopia lentis and with or without secondary glaucoma (H02882)

Functional classification:
KEGG Orthology (KO) > Brite Hierarchies > Protein families: signaling and cellular processes > Domain-containing proteins not elsewhere classified
Domain-containing proteins not elsewhere classified > EGF-like domain-containing proteins > hEGF / cEGF domain-containing proteins

Genes in model organisms:
Homo sapiens (human): LTBP1, LTBP2, LTBP3, LTBP4
Mus musculus (house mouse): Ltbp4, Ltbp2, Ltbp3
Rattus norvegicus (rat): Ltbp4, Ltbp2, Ltbp3
Danio rerio (zebrafish): ltbp4, ltbp3

Cross-references:
GO: 0050431

References:
Dallas SL et al. Dual role for the latent transforming growth factor-beta binding protein in storage of latent TGF-beta in the extracellular matrix and as a structural matrix protein. J Cell Biol 131:539-49 (1995) PMID:7593177
Moren A et al. Identification and characterization of LTBP-2, a novel latent transforming growth factor-beta-binding protein. J Biol Chem 269:32469-78 (1994) PMID:7798248
